Curated chemical-gene interactions, Comparative Toxicogenomics Database
Organism: Nauphoeta cinerea

The compound results in increased expression of mRNA:
- CAT, EGR1, GST, GSTT1, RPR, TOLL1, UPD3 (PMID 34166651)

Compound: Streptozocin (MeSH D013311)
